Organism: Homo sapiens
Source: HGNC, mainclass

Members (64):
1. RAB10, RAB11A, RAB11B, RAB12, RAB13, RAB14, RAB15, RAB17, RAB18, RAB19, RAB1A, RAB1B, RAB1C, RAB20, RAB21, RAB22A, RAB23, RAB24, RAB25, RAB26, RAB27A, RAB27B, RAB28, RAB29, RAB2A, RAB2B, RAB30, RAB31, RAB32, RAB33A, RAB33B, RAB34, RAB35, RAB36, RAB37, RAB38, RAB39A, RAB39B, RAB3A, RAB3B, RAB3C, RAB3D, RAB40A, RAB40B, RAB40C, RAB41, RAB42, RAB43, RAB44, RAB4A
2. RAB4B, RAB5A, RAB5B, RAB5C, RAB6A, RAB6B, RAB6C, RAB7A, RAB7B, RAB8A, RAB8B, RAB9A, RAB9B, RASEF

Category: RAB, member RAS oncogene GTPases